Reaction catalysed:
- 15alpha-stemmadenine + acetyl-CoA = O-acetyl-15alpha-stemmadenine + CoA
Rhea reactions: 15alpha-stemmadenine + acetyl-CoA = O-acetyl-15alpha-stemmadenine + CoA (RHEA:58568)
Pathways recorded on its proteins:
- Alkaloid biosynthesis (1)

Swiss-Prot proteins (1 in 1 organisms):
- Catharanthus roseus (Madagascar periwinkle) (Vinca rosea): SAT (A0A2P1GIW7)

This is EC 2.3.1.323, stemmadenine O-acetyltransferase.
Class: Transferases (EC 2.-.-.-) > Acyltransferases (EC 2.3.-.-) > Transferring groups other than amino-acyl groups (EC 2.3.1.-)
Comments:
- The enzyme, characterized from the plant Catharanthus roseus (Madagascar periwinkle), participates in a pathway that leads to the production of a number of monoterpene alkaloids, as well as the bisindole alkaloids vinblastine and vincristine, which are used as anticancer drugs.
